# sigA regulon

Organism: Corynebacterium glutamicum ATCC 13032
Source: CoryneRegNet 7

Activated targets (251):
Operon starting at cg1337
  - hom (cg1337): experimental, PMID 21277915
  - thrB (cg1338): experimental, PMID 21277915
Operon starting at cg1345
  - narJ (cg1342): experimental, PMID 21277915
  - narH (cg1343): experimental, PMID 21277915
  - narG (cg1344): experimental, PMID 21277915
  - narI (cg1341): experimental, PMID 21277915
  - narK (cg1345): experimental, PMID 21277915
Operon starting at cg1376
  - ssuB (cg1379): experimental, PMID 21277915
  - ssuA (cg1380): experimental, PMID 21277915
  - ssuD1 (cg1376): experimental, PMID 21277915
  - ssuC (cg1377): experimental, PMID 21277915
- lysE (cg1424): experimental, PMID 21277915
- lysG (cg1425): experimental, PMID 21277915
Operon starting at cg1435
  - ilvN (cg1436): experimental, PMID 21277915
  - ilvC (cg1437): experimental, PMID 21277915
  - ilvB (cg1435): experimental, PMID 21277915
Operon starting at cg1458
  - cg1459: experimental, PMID 21277915
  - cg1458: experimental, PMID 21277915
Operon starting at cg1487
  - leuC (cg1487): experimental, PMID 21277915
  - leuD (cg1488): experimental, PMID 21277915
Operon starting at cg1547
  - rbsK1 (cg1546): experimental, PMID 21277915
  - iunH3 (cg1543): experimental, PMID 21277915
  - cg1545: experimental, PMID 21277915
  - ccpA1 (cg1547): experimental, PMID 21277915
Operon starting at cg1568
  - ugpE (cg1569): experimental, PMID 21277915
  - ugpC (cg1571): experimental, PMID 21277915
  - ugpA (cg1568): experimental, PMID 21277915
  - ugpB (cg1570): experimental, PMID 21277915
Operon starting at cg1785
  - soxA (cg1783): experimental, PMID 21277915
  - ocd (cg1784): experimental, PMID 21277915
  - amt (cg1785): experimental, PMID 21277915
Operon starting at cg1790
  - pgk (cg1790): experimental, PMID 21277915
  - tpi (cg1789): experimental, PMID 21277915
  - ppc (cg1787): experimental, PMID 21277915
- cg1992: experimental, PMID 21277915
- ptsH (cg2121): experimental, PMID 21277915
Operon starting at cg0042
  - cg0041: experimental, PMID 21277915
  - cg0042: experimental, PMID 21277915
- cg0043: experimental, PMID 21277915
- citP (cg0088): experimental, PMID 21277915
- bioB (cg0095): site tgaacactgttca and tgaacagtgttca, experimental, PMID 22178235
- cg0304: experimental, PMID 21277915
Operon starting at cg0314
  - brnF (cg0314): experimental, PMID 21277915
  - brnE (cg0315): experimental, PMID 21277915
- cg0350: experimental, PMID 21277915
- cg0397: experimental, PMID 21277915
Operon starting at cg0445
  - sdhCD (cg0445): experimental, PMID 21277915
  - sdhA (cg0446): experimental, PMID 21277915
  - sdhB (cg0447): experimental, PMID 21277915
  - cg0448: experimental, PMID 21277915
- cg0527: experimental, PMID 21277915
Operon starting at cg0676
  - cg0676: experimental, PMID 21277915
  - cg0679: experimental, PMID 21277915
  - cg0678: experimental, PMID 21277915
- metX (cg0754): experimental, PMID 21277915
Operon starting at cg0759
  - prpB2 (cg0760): experimental, PMID 21933687
  - prpD2 (cg0759): experimental, PMID 21933687
  - prpC2 (cg0762): experimental, PMID 21933687
Operon starting at cg0771
  - cg0767: experimental, PMID 21277915
  - cg0770: experimental, PMID 21277915
  - cg0768: experimental, PMID 21277915
  - cg0769: experimental, PMID 21277915
  - irp1 (cg0771): experimental, PMID 21277915
- pyc (cg0791): experimental, PMID 21277915
- cg0794: experimental, PMID 21277915
Operon starting at cg0800
  - cg0800: experimental, PMID 21933687
Operon starting at cg0898
  - cg0899: experimental, PMID 20847010
  - cg0898: site tagtccacttt, experimental, PMID 20847010
- cg0938: experimental, PMID 21277915
Operon starting at cg1010
  - cg1010: experimental, PMID 21277915
  - cg1012: experimental, PMID 21277915
  - cg1011: experimental, PMID 21277915
- betP (cg1016): experimental, PMID 21277915
Operon starting at cg1037
  - cg1039: experimental, PMID 21277915
  - pdxK (cg1041): experimental, PMID 21277915
  - ksgA (cg1038): experimental, PMID 21277915
  - cg1037: experimental, PMID 21277915
  - cg1040: experimental, PMID 21277915
- gapX (cg1069): experimental, PMID 21277915
- eno (cg1111): experimental, PMID 21277915
- glyA (cg1133): experimental, PMID 21277915
- cg1147: experimental, PMID 21277915
Operon starting at cg1151
  - ssiE (cg1151): experimental, PMID 21277915
  - ssiG (cg1153): experimental, PMID 21277915
  - ssiF (cg1152): experimental, PMID 21277915
- ssuD2 (cg1156): experimental, PMID 21277915
- glgA (cg1268): experimental, PMID 21277915
- cg1279: experimental, PMID 21277915
- metE (cg1290): experimental, PMID 21277915
Operon starting at cg1333
  - argS (cg1333): experimental, PMID 21277915
  - lysA (cg1334): experimental, PMID 21277915
Operon starting at cg2705
  - cg2701: experimental, PMID 21277915
  - amyE (cg2705): experimental, PMID 21277915
  - cg2703: experimental, PMID 21277915
  - cg2704: experimental, PMID 21277915
Operon starting at cg2846
  - pstC (cg2845): experimental, PMID 21277915
  - pstA (cg2844): experimental, PMID 21277915
  - pstS (cg2846): experimental, PMID 21277915
  - pstB (cg2843): experimental, PMID 21277915
Operon starting at cg2911
  - cg2912: experimental, PMID 21277915
  - cg2913: experimental, PMID 21277915
  - cg2911: experimental, PMID 21277915
Operon starting at cg2929
  - nagB (cg2928): experimental, PMID 21277915
  - nagA1 (cg2929): experimental, PMID 21277915
  - scrB (cg2927): experimental, PMID 21277915
- clpC (cg2963): experimental, PMID 21277915
Operon starting at cg3048
  - ackA (cg3047): experimental, PMID 21277915
  - pta (cg3048): experimental, PMID 21277915
- clpB (cg3079): experimental, PMID 21277915
Operon starting at cg3100
  - hspR (cg3097): experimental, PMID 21277915
  - dnaJ (cg3098): experimental, PMID 21277915
  - grpE (cg3099): experimental, PMID 21277915
  - dnaK (cg3100): experimental, PMID 21277915
Operon starting at cg3118
  - cysN (cg3114): experimental, PMID 21277915
  - cg3112: experimental, PMID 21277915
  - cg3117: experimental, PMID 21277915
  - cysI (cg3118): experimental, PMID 21277915
  - cysD (cg3115): experimental, PMID 21277915
  - cysH (cg3116): experimental, PMID 21277915
  - cg3113: experimental, PMID 21277915
- cysJ (cg3119): experimental, PMID 21277915
Operon starting at cg0096
  - cg0096: experimental, PMID 22178235
- icd (cg0766): experimental, PMID 21277915
- cg1340: experimental, PMID 21277915
- cg1486: experimental, PMID 21277915
- cg1935: experimental, PMID 21277915
Operon starting at cg2113
  - cg2113: experimental, PMID 21277915
  - cg2112: experimental, PMID 21277915
- cg0012: experimental, PMID 21277915
Operon starting at cg0144
  - sixA (cg0142): experimental, PMID 21655984
  - mtlD (cg0143): experimental, PMID 21655984
  - rbtT (cg0144): experimental, PMID 21655984
Operon starting at cg0146
  - cg0146: site ctaacaacat and ctaacataaa and ctaacaacaa and tcaacaaaat, experimental, PMID 21655984
  - xylB (cg0147): experimental, PMID 21655984
- cg0156: experimental, PMID 21277915
Operon starting at cg0229
  - gltB (cg0229): experimental, PMID 21277915
- leuA (cg0303): experimental, PMID 21277915
Operon starting at cg0306
  - lysC (cg0306): experimental, PMID 21277915
  - asd (cg0307): experimental, PMID 21277915
- lrp (cg0313): experimental, PMID 21277915
- cg0444: experimental, PMID 21277915
- secE (cg0561): experimental, PMID 21277915
Operon starting at cg0690
  - groES (cg0690): experimental, PMID 21277915
  - groEL (cg0691): experimental, PMID 21277915
- metY (cg0755): experimental, PMID 21277915
- cg0795: experimental, PMID 21277915
Operon starting at cg0922
  - cg0921: experimental, PMID 21277915
  - cg0922: experimental, PMID 21277915
- fum (cg1145): experimental, PMID 21277915
- glgC (cg1269): experimental, PMID 21277915
- ftn (cg2782): experimental, PMID 21277915
- cg2831: experimental, PMID 21277915
Operon starting at cg2837
  - sucC (cg2837): experimental, PMID 21277915
  - sucD (cg2836): experimental, PMID 21277915
Operon starting at cg2885
  - bioA (cg2885): site tgaacactgttca, experimental, PMID 22178235
  - bioD (cg2886): experimental, PMID 22178235
- thrE (cg2905): experimental, PMID 21277915
- groEL (cg3011): experimental, PMID 21277915
- fda (cg3068): experimental, PMID 21277915
- cg3078: experimental, PMID 21277915
- cg3096: experimental, PMID 21277915
- adhA (cg3107): experimental, PMID 21277915
Operon starting at cg3127
  - cg3125: experimental, PMID 21277915
  - cg3126: experimental, PMID 21277915
  - cg3127: experimental, PMID 21277915
Operon starting at cg3138
  - cg3139: experimental, PMID 21277915
  - cg3138: experimental, PMID 21277915
- pck (cg3169): experimental, PMID 21277915
- gntP (cg3216): experimental, PMID 21277915
- cg2152: experimental, PMID 21277915
Operon starting at cg2161
  - dapA (cg2161): experimental, PMID 21277915
  - cg2160: experimental, PMID 21277915
- cg2162: predicted, PMID 22224900
- lpdA (cg0790): experimental, PMID 21277915
- pdxR (cg0897): site tagaccacttt, experimental, PMID 20847010
Operon starting at cg0949
  - gltA (cg0949): experimental, PMID 21277915
Operon starting at cg1259
  - dapD (cg1256): experimental, PMID 21277915
- odhA (cg1280): experimental, PMID 21277915
- pfkA (cg1409): experimental, PMID 21277915
Operon starting at cg1410
  - cg1410: experimental, PMID 21277915
  - cg1411: experimental, PMID 21277915
  - cg1412: experimental, PMID 21277915
  - cg1413: experimental, PMID 21277915
  - cg1414: experimental, PMID 21277915
- ilvD (cg1432): experimental, PMID 21277915
- leuB (cg1453): experimental, PMID 21277915
- ptsG (cg1537): experimental, PMID 21277915
- metH (cg1701): experimental, PMID 21277915
Operon starting at cg1737
  - acn (cg1737): experimental, PMID 21277915
  - cg1738: experimental, PMID 21277915
- cg1739: experimental, PMID 21277915
- gap (cg1791): experimental, PMID 21277915
Operon starting at cg1807
  - metK (cg1806): experimental, PMID 21277915
- sigA (cg2092): experimental, PMID 21277915
- lexA (cg2114): experimental, PMID 21277915
Operon starting at cg2115
  - cg2115: experimental, PMID 21277915
- ptsI (cg2117): experimental, PMID 21277915
Operon starting at cg2118
  - cg2118: experimental, PMID 21277915
  - pfkB (cg2119): experimental, PMID 21277915
  - ptsF (cg2120): experimental, PMID 21277915
Operon starting at cg2147
  - cg2147: site tgaacactgttca, experimental, PMID 22178235
  - cg2149: experimental, PMID 22178235
  - cg2148: experimental, PMID 22178235
- mqo (cg2192): experimental, PMID 21277915
- gdh (cg2280): experimental, PMID 21277915
Operon starting at cg2366
  - cg2364: experimental, PMID 21277915
  - cg2365: experimental, PMID 21277915
  - ftsZ (cg2366): experimental, PMID 21277915
  - cg2363: experimental, PMID 21277915
- ilvE (cg2418): experimental, PMID 21277915
Operon starting at cg2500
  - cg2500: experimental, PMID 21277915
  - fur (cg2502): experimental, PMID 21277915
- rbsK2 (cg2554): experimental, PMID 21277915
- cg2612: experimental, PMID 21277915
- mdh (cg2613): experimental, PMID 21277915
Operon starting at cg2616
  - vanB (cg2617): experimental, PMID 21277915
  - vanK (cg2618): experimental, PMID 21277915
  - vanA (cg2616): experimental, PMID 21277915
- metB (cg2687): experimental, PMID 21277915
- gntV (cg2732): experimental, PMID 21277915
- cg2883: experimental, PMID 22178235
Operon starting at cg2888
  - cgtS3 (cg2887): experimental, PMID 21277915
  - cgtR3 (cg2888): experimental, PMID 21277915
- ptsS (cg2925): experimental, PMID 21277915
- ldh (cg3219): experimental, PMID 21277915
Operon starting at cg3226
  - lldA (cg3227): experimental, PMID 21277915
  - cg3226: experimental, PMID 21277915
- mez (cg3335): experimental, PMID 21277915
Operon starting at cg3372
  - cg3374: experimental, PMID 21277915
  - cg3372: experimental, PMID 21277915
  - cg3375: experimental, PMID 21277915
- proP (cg3395): experimental, PMID 21277915
- sucB (cg2421): experimental, PMID 21277915
- glnA (cg2429): experimental, PMID 21277915
- thrC (cg2437): experimental, PMID 21277915
Operon starting at cg2536
  - brnQ (cg2537): experimental, PMID 21277915
  - aecD (cg2536): experimental, PMID 21277915
Operon starting at cg2645
  - clpP2 (cg2644): experimental, PMID 21277915
  - clpP1 (cg2645): experimental, PMID 21277915
- cg2747: experimental, PMID 21277915
- pgm (cg2800): experimental, PMID 21277915
- cg2810: experimental, PMID 21277915
- nuc (cg2868): experimental, PMID 21277915
- cg2884: experimental, PMID 22178235
- poxB (cg2891): experimental, PMID 21277915
- dapB (cg2163): experimental, PMID 21277915
- ilvA (cg2334): experimental, PMID 21277915
- metF (cg2383): experimental, PMID 21277915
- aceE (cg2466): experimental, PMID 21277915
- aceB (cg2559): experimental, PMID 21277915
- aceA (cg2560): experimental, PMID 21277915

Regulator gene: cg2092
